CSH1: innate immunity interactions
Curated in InnateDB. Organism: Homo sapiens.

CSH1 interacts with CEBPB (physical association; CSH1 dna). chromatin immunoprecipitation assay, placenta, PMID 21737519